IRF5: innate immunity interactions
Curated in InnateDB. Organism: Homo sapiens.

- Complex of 10 interactors (physical association). anti tag coimmunoprecipitation, epithelial cell, embryonic kidney cell line, PMID 21903422
- Complex of 4 interactors (physical association). anti tag coimmunoprecipitation, epithelial cell, embryonic kidney cell line, PMID 21903422
- Complex of 4 interactors (physical association). chromatin immunoprecipitation assays, B cell, B-lymphoblastoid cell line, PMID 15805103
- IDBG-408635 interacts with IRF5 (transcriptional regulation; IDBG-408635 rna, IRF5 rna). enzymatic study, hepatoma cell line, PMID 19333922
- IRF5 interacts with CASP8 (physical association). chromatin immunoprecipitation assays, epithelial cell, colorectal cancer cell line, PMID 19028697
- IRF5 interacts with CD83 (physical association; CD83 dna). electrophoretic mobility supershift assay, dendritic cell, peripheral blood mononuclear cell, PMID 23339870
- IRF5 interacts with IFNA1 (physical association; IFNA1 dna). pull down, fibrosarcoma cell line, PMID 11303025; chromatin immunoprecipitation assays, fibrosarcoma cell line, PMID 11303025; unspecified method, PMID 11303025
- IRF5 interacts with IFNA14 (physical association; IFNA14 dna). pull down, fibrosarcoma cell line, PMID 11303025; chromatin immunoprecipitation assays, fibrosarcoma cell line, PMID 11303025; unspecified method, PMID 11303025
- IRF5 interacts with IFNB1 (transcriptional regulation; IFNB1 dna). affinity chromatography technology, kidney cell line, PMID 19129183
- IRF5 interacts with IL10 (transcriptional regulation). chromatin immunoprecipitation assay, macrophage, peripheral blood, PMID 21240265
- IRF5 interacts with IL12A (physical association; IL12A dna). affinity chromatography technology, monocyte, blood, PMID 19164128
- IRF5 interacts with IL12A (transcriptional regulation). chromatin immunoprecipitation assay, macrophage, peripheral blood, PMID 21240265
- IRF5 interacts with IL12B (physical association; IL12B dna). chromatin immunoprecipitation assay, monocyte, peripheral blood, PMID 24532789
- IRF5 interacts with IL12B (transcriptional regulation). chromatin immunoprecipitation assay, macrophage, peripheral blood, PMID 21240265
- IRF5 interacts with IL23A (transcriptional regulation). chromatin immunoprecipitation assay, macrophage, peripheral blood, PMID 21240265
- IRF5 interacts with IRF1 (physical association; IRF1 dna). pull down, fibrosarcoma cell line, PMID 12600985
- IRF5 interacts with IRF3 (physical association). anti bait coimmunoprecipitation, fibrosarcoma cell line, PMID 12138184
- IRF5 interacts with KPNA1 (physical association). pull down, PMID 19108028
- IRF5 interacts with KPNA6 (physical association). pull down, PMID 19108028
- IRF5 interacts with SETDB1 (physical association). pull down, epithelial cell, embryonic kidney cell line, PMID 22995936
- IRF5 interacts with SGTA (physical association). coimmunoprecipitation, epithelial cell, embryonic kidney cell line, PMID 21988832; affinity chromatography technology, PMID 21988832
- IRF5 interacts with TNFSF10 (physical association; TNFSF10 dna). chromatin immunoprecipitation assays, epithelial cell, colorectal cancer cell line, PMID 19028697
- IRF5 interacts with TRIM28 (physical association). anti tag coimmunoprecipitation, epithelial cell, embryonic kidney cell line, PMID 22995936
- IRF5 interacts with XPO1 (physical association). anti tag coimmunoprecipitation, kidney cell line, PMID 15556946
- IRF5 physically associates with IRF5 (physical association). anti tag coimmunoprecipitation, kidney cell line, PMID 15556946; anti tag coimmunoprecipitation, epithelial cell, uterine adenocarcinoma cell, PMID 16751392; anti tag coimmunoprecipitation, kidney cell line, PMID 19430534; anti tag coimmunoprecipitation, fibrosarcoma cell line, PMID 12138184; affinity chromatography technology, PMID 19786094
- IRF5 physically interacts with CCL19 (physical interaction; CCL19 dna). affinity chromatography technology, monocyte, peripheral blood mononuclear cell, PMID 17182562
- IRF7 interacts with IRF5 (physical association). anti bait coimmunoprecipitation, epithelial cell, breast adenocarcinoma cell line, PMID 16140744; pull down, fibrosarcoma cell line, PMID 12600985
- IRF7 interacts with IRF5 (physical association; IRF7 dna). anti bait coimmunoprecipitation, epithelial cell, breast adenocarcinoma cell line, PMID 16140744; pull down, fibrosarcoma cell line, PMID 12600985
- MYD88 physically interacts with IRF5 (physical interaction). fluorescent resonance energy transfer, kidney cell line, PMID 17018642; fluorescent resonance energy transfer, PMID 15665823
- Phosphorylation of IRF5 by TBK1 (phosphorylation; TBK1 as enzyme, IRF5 as enzyme target). protein kinase assay, PMID 15695821
- TNFRSF10B interacts with IRF5 (physical association; TNFRSF10B dna). chromatin immunoprecipitation assays, epithelial cell, colorectal cancer cell line, PMID 19028697
- TP53 interacts with IRF5 (transcriptional regulation). electrophoretic mobility supershift assay, epithelial cell, non-small cell lung cancer cell, PMID 11973653